Regulon: NtrC regulon
Species: Xanthomonas campestris pv. campestris str. ATCC 33913
Database: RegPrecise 3
Biological process: Nitrogen assimilation
Effector: Phosphorylated NtrB, signal histidine kinase
Regulator family: Fis
Regulator locus tag: XCC0189
Regulog: NtrC - Xanthomonadales
Regulator type: Transcription factor
Regulation mode: activator (repressor)
Size: 3 genes in 2 operons
Method: comparative genomics reconstruction; positions are relative to the first gene's start codon

Regulated operons:
- ntrB-ntrC. Site: TGCACTAAATTGGTGCA at -23 (score 6.2). Genes: ntrB (XCC0188): Nitrogen regulation protein NR(II) (EC 2.7.3.-); ntrC (XCC0189): Nitrogen regulation protein NR(I), Fis family.
- glnA. Site: TGCACCATTTTGGTGCA at -173 (score 6.1). Genes: glnA (XCC0185): Glutamine synthetase type I (EC 6.3.1.2).
